Organism: Mus musculus

Receptors in cell-cell communication lists:
- Itgam (Integrin alpha-M): listed by Cain 2020, CellTalkDB, LIANA mouse consensus, NicheNet v1; predicted; PMID 25565310
- Sell (L-selectin): listed by Baccin 2020, Cain 2020, CellTalkDB, NicheNet v1; secreted ligand; curators' verdict: irrelevant; PMID 10377245

Ligand: Cfh
Protein name: Complement factor H